Increase in inflammation leads to Immune mediated hepatitis
Key event relationship 2199, AOP-Wiki
Upstream event: Increase in inflammation
Downstream event: Immune mediated hepatitis

Part of:
- Immune mediated hepatitis (AOP 362)